SEE

J Bacteriol. 2002 Jul;184(13):3640-8.Click here to read Click here to read Links
Activation of prophage eib genes for immunoglobulin-binding proteins by genes from the IbrAB genetic island of Escherichia coli ECOR-9.
Sandt CH, Hopper JE, Hill CW.


PMID: 12057959
###############################
LITERATURE

Literature:
Activation of prophage eib genes for immunoglobulin-binding proteins by genes from the IbrAB genetic island of Escherichia coli ECOR-9. Sandt CH Journal of bacteriology 2002 Jul, PMID 12057959

These are the curators' notes on the SEED subsystem IbrA and IbrB: co-activators of prophage gene expression.